A KEGG ortholog group

Pathways
  Bile secretion (map04976)

Functional classification
  KEGG Orthology (KO) > Brite Hierarchies > Protein families: signaling and cellular processes > Transporters
  KEGG Orthology (KO) > Brite Hierarchies > Protein families: signaling and cellular processes > Exosome
  Transporters > Solute carrier family (SLC) > SLC4: Bicarbonate transporter
  Exosome > Exosomal proteins > Exosomal proteins of other body fluids (saliva and urine)

The ortholog described above: solute carrier family 4 (sodium bicarbonate cotransporter), member 5
KEGG ortholog K13857
Symbol: SLC4A5, NBC4

Genes in model organisms
  Homo sapiens (human): SLC4A5
  Mus musculus (house mouse): Slc4a5
  Rattus norvegicus (rat): Slc4a5
  Danio rerio (zebrafish): slc4a5b, slc4a5a

Cross-references
  GO: 0008510
  TC: 2.A.31.2

References
  Millar ID and Brown PD. NBCe2 exhibits a 3 HCO3(-):1 Na+ stoichiometry in mouse choroid plexus epithelial cells. Biochem Biophys Res Commun 373:550-4 (2008) doi:10.1016/j.bbrc.2008.06.053
  Parker MD and Boron WF. The divergence, actions, roles, and relatives of sodium-coupled bicarbonate transporters. Physiol Rev 93:803-959 (2013) doi:10.1152/physrev.00023.2012
